Organism: Escherichia coli K-12 MG1655
Location: Cell inner membrane; Multi-pass membrane protein
General function: Involved in transmembrane transport
Specific function: Involved in excretion of nitrite produced by the dissimilatory reduction of nitrate

Reactions
Nitrate => Nitrate (PW_R002424)
Nitrite => Nitrite (PW_R002425)

Metabolites
Hydrogen ion; Nitrate; Nitrite

Gene Ontology
Component: cell part; integral to membrane; intrinsic to membrane; membrane part
Function: anion transmembrane transporter activity; inorganic anion transmembrane transporter activity; ion transmembrane transporter activity; substrate-specific transmembrane transporter activity; transmembrane transporter activity; transporter activity
Process: anion transport; establishment of localization; inorganic anion transport; ion transport; transmembrane transport; transport

References
PMID 9097039, PMID 2233673, PMID 9278503, PMID 7747940, PMID 15919996, PMID 16738553

Protein: Nitrite extrusion protein 2 (narU, b1469, UniProt P37758); also called Nitrite facilitator 2